SLA: pathway-derived functional interactions
Reactome functional interaction network. Organism: Homo sapiens.

SLA acts on [activation] CBL.
SLA inhibits (-) [inhibition] BLK, FGR, FYN, HCK, LCK, LYN, SRC, YES1.
SLA inhibits (-) and is acted on by [activation, inhibition] PDGFB, PDGFRB.
SLA is functionally linked, without direction, to [same complex, same reaction, shared input] FLT3, FLT3LG.
SLA is functionally linked, without direction, to [same reaction] SH2B3, SLA2.